Kinetic measurements of one enzymatic reaction
Oryza sativa: Acyltransferases (EC 2.3.1), TBT2 (Q2R0J4). Source: Evolutionarily Distinct BAHD N-Acyltransferases Are Responsible for Natural Variation of Aromatic Amine Conjugates in Rice (PMID 27354554).
  forward direction; tissue seed; rate law Michaelis-Menten; recombinant; pH 7.4, 37 °C; concentration(Benzoyl-CoA) 0 to 0.0005 M, Km(Benzoyl-CoA) 8.13e-05 ± 3.7e-06 M, kcat 0.62 ± 0.0003 s^-1, concentration(Tryptamine) 0.0002 M, kcat/Km(Benzoyl-CoA) 8000 M^-1 s^-1
  forward direction; tissue seed; rate law Michaelis-Menten; recombinant; pH 7.4, 37 °C; Km(Tryptamine) 4.54e-05 ± 6.8e-06 M, kcat 0.8 ± 0.002 s^-1, concentration(Tryptamine) 0 to 0.0008 M, kcat/Km(Tryptamine) 2.1e+04 M^-1 s^-1, concentration(Benzoyl-CoA) 0.0005 M
Oryza sativa: Acyltransferases (EC 2.3.1), TBT1 (Q2R0K3). Source: Evolutionarily Distinct BAHD N-Acyltransferases Are Responsible for Natural Variation of Aromatic Amine Conjugates in Rice (PMID 27354554).
  forward direction; tissue seed; rate law Michaelis-Menten; recombinant; pH 7.4, 37 °C; kcat 2.68 ± 0.9 s^-1, concentration(Tryptamine) 0.0002 M, concentration(Benzoyl-CoA) 0 to 0.0005 M, kcat/Km(Benzoyl-CoA) 6000 M^-1 s^-1, Km(Benzoyl-CoA) 0.0004747 ± 5.47e-05 M
Oryza sativa: Acyltransferases (EC 2.3.1), THT1 (Q338X7). Source: Evolutionarily Distinct BAHD N-Acyltransferases Are Responsible for Natural Variation of Aromatic Amine Conjugates in Rice (PMID 27354554).
  forward direction; tissue seed; rate law Michaelis-Menten; recombinant; pH 7.4, 37 °C; concentration(Benzoyl-CoA) 0 to 0.0005 M, kcat 1.05 ± 0.07 s^-1, Km(Benzoyl-CoA) 0.0003696 ± 8.53e-05 M, kcat/Km(Benzoyl-CoA) 3000 M^-1 s^-1, concentration(Tryptamine) 0.0004 M

Reaction: Benzoyl-CoA + Tryptamine <-> Coenzyme A + N-Benzoyltryptamine (SABIO-RK)
MetaNetX Reaction: MNXR172602